Curated chemical-gene interactions, Comparative Toxicogenomics Database
Organism: organism not stated

Interactions in context:
- the compound analog binds to and results in decreased activity of PTGER4 protein (PMID 21215624)

Compound: Sulfonylurea Compounds (MeSH D013453)
